Organism: Homo sapiens
Source: CollecTRI2
Regulator class: DNA-binding transcription factor
Content: signed links from curated resources and from text mining of abstracts (ExTRI2); counts in brackets are statements of an increase or a decrease

Activated targets (1):
- EHMT2 (euchromatic histone lysine methyltransferase 2): ExTRI2; PMID 16702210

Repressed targets (1):
- FOXP3 (forkhead box P3): ExTRI2; PMID 31362003

Regulator: WIZ (WIZ zinc finger)
